A KEGG ortholog group

[Pathways]
Biofilm formation - Pseudomonas aeruginosa (map02025)

[Functional classification]
KEGG Orthology (KO) > Brite Hierarchies > RNA family > Non-coding RNAs
Non-coding RNAs > Other prokaryotic RNA > Small regulatory RNA

This ortholog is small regulatory RNA RsmZ.
KEGG ortholog K20970
Symbol: rsmZ

[Genes in model organisms]
Pseudomonas aeruginosa PAO1: rsmZ

[References]
Ryan WJ et al. GacS-dependent regulation of polyhydroxyalkanoate synthesis in Pseudomonas putida CA-3. Appl Environ Microbiol 79:1795-802 (2013) doi:10.1128/AEM.02962-12
